Nup100 regulates tRNA export
Organism: Saccharomyces cerevisiae S288C
Type: Gene Ontology causal activity model

Activities:
1. structural constituent of nuclear pore, enabled by NUP100 [direct assay: PMID 19098896]
   occurs in: nuclear pore [PMID 10684247, PMID 8195299]
   part of: regulation of tRNA export from nucleus [PMID 27932586]

Gene products: NUP100